EC 5.2.1.8: peptidylprolyl isomerase (BRENDA) (part 14 of 14)

Names used (continued):
- Dod; Drosophila melanogaster [Kang 2015]
- EF0685; Enterococcus faecalis [Reffuveille 2012]
- EF1534; Enterococcus faecalis [Reffuveille 2012]
- EF2898; Enterococcus faecalis [Reffuveille 2012]
- FK506 binding protein 12; Homo sapiens [Ikura 2013]
- FK506 binding protein 35; Plasmodium vivax [Alag 2013]
- FK506-binding protein; Corynebacterium glutamicum [Kallscheuer 2015]
- FKBP 12; Homo sapiens [Ikura 2013]
- FkbP10; Mus musculus [Chen 2017]
- FKBP12; Xenopus laevis, Rattus norvegicus [Shim 2009]
- FKBP12 FKBP; Scenedesmus sp. [Subin 2016]
- FKBP13 (i.e. FK506-binding protein 13); Arabidopsis thaliana [Ingelsson 2009]
- FKBP17; Vibrio anguillarum [Jo 2015]
- FKBP1B; Xenopus laevis [Terukina 2011]
- FKBP22; Escherichia coli, Homo sapiens, Vibrio anguillarum [Jana 2012, Boudko 2014, Polley 2015, Polley 2016, Kim 2014]
- FKBP25; Homo sapiens [Jiang 2018]
- FKBP3; Homo sapiens [Jiang 2018]
- FKBP33; Halobacterium salinarum [Iida 2000]
- FKBP35; Plasmodium falciparum [Monaghan 2005]
- FKBP38; Homo sapiens [Barth 2007]
- FKBP51; Homo sapiens [Pirkl 2001]
- FKBP52; Homo sapiens, Xenopus laevis, Rattus norvegicus [Pirkl 2001, Shim 2009]
- FKBP65; Mus musculus [Chen 2017]
- FKBP77; Triticum aestivum [Kurek 1999]
- FklB; Escherichia coli [Polley 2015]
- FkpA; Escherichia coli, Salmonella enterica subsp. enterica serovar Typhimurium, Corynebacterium glutamicum [Saul 2004, Justice 2005, Kenyon 2010, Helbig 2011, Kallscheuer 2015]
- h Par14; Homo sapiens [Reimer 2003]
- HcCYP; Haemonchus contortus [Valle 2005]
- hCyP33; Homo sapiens [Wang 2005]
- hPar14; Homo sapiens [Terada 2001]
- hPin1; Homo sapiens [Bayer 2003, Hediger 2012]
- L.p.Cyp18; Legionella pneumophila [Schmidt 1996]
- mimicyp; Acanthamoeba polyphaga Mimivirus [Thai 2008]
- MIP; Legionella pneumophila [Debroy 2006]
- mip-like peptidyl-prolyl cis-trans isomerase; Escherichia coli [Jana 2012]
- MtFK; Methanothermococcus thermolithotrophicus [Furutani 1998]
- MtFKBP17; Methanothermococcus thermolithotrophicus [Suzuki 2003]
- mzFKBP-66; Zea mays [Hueros 1998]
- Ng-MIP; Neisseria gonorrhoeae [Leuzzi 2005]
- NIMA-1; Homo sapiens [Mercedes-Camacho 2013]
- OvCYP-16; Onchocerca volvulus [Ma 2002]
- Par10; Escherichia coli [Kuehlewein 2004]
- Par14; Mus musculus, Homo sapiens [Fujiyama-Nakamura 2009]
- Par27; Bordetella pertussis [Hodak 2008, Clantin 2010]
- Par45; Trypanosoma cruzi [Erben 2010]
- Parvulin; Escherichia coli, Mus musculus, Homo sapiens [Hennig 1998, Fujiyama-Nakamura 2009]
- parvulin-like protein; Rickettsia prowazekii [Emelyanov 2004]
- parvulin-type peptidyl-prolyl isomerase; Gossypium hirsutum [Wang 2014]
- parvulin1 4; Homo sapiens [Reimer 2003]
- pCYP B; Vicia faba [Luan 1994]
- peptidyl prolyl cis-trans isomerase; Campylobacter jejuni [Rathbun 2009]
- peptidyl prolyl isomerase-like protein 1; Homo sapiens [Xu 2006]
- Peptidyl-prolyl cis-trans isomerase; Sus scrofa, Mus musculus, Homo sapiens, Xenopus laevis, Bacillus subtilis, Escherichia coli, Arabidopsis thaliana [Ou 2001, Fujiyama-Nakamura 2009, Terukina 2011, Lim 2011, Hyyrylaeinen 2010, Jana 2012, Hediger 2012, Bissoli 2012, Boudko 2014]
- peptidyl-prolyl cis-trans isomerase NIMA-interacting 1; Homo sapiens, Mus musculus [Lim 2011, Shimizu 2016]
- peptidyl-prolyl cis/trans isomerase; Homo sapiens, Arabidopsis thaliana, Trypanosoma cruzi, Gossypium hirsutum [Hanoulle 2009, Wang 2010, Liao 2009, Erben 2010, Wang 2014]
- peptidyl-prolyl cis/trans isomerase NIMA-interacting 1; Mus musculus, Homo sapiens [Nakatsu 2011]
- peptidyl-prolyl isomerase; Salmonella enterica subsp. enterica serovar Typhimurium, Homo sapiens, Rattus norvegicus, Mus musculus, Bordetella pertussis, Xenopus laevis, Arabidopsis thaliana, Escherichia coli, Saccharomyces cerevisiae [Kenyon 2010, Fan 2009, van der Horst 2009, Rudrabhatla 2010, Kuboki 2009, Clantin 2010, Shen 2009, Shim 2009, Ingelsson 2009, Misumi 2010, St-Denis 2011, Davis 2010, Chuprov-Netochin 2011, Monneau 2013, Ikura 2013]
- peptidyl-prolyl isomerase 1; Homo sapiens, Rattus norvegicus [Rudrabhatla 2009]
- peptidylproline cis-trans-isomerase; Homo sapiens [Peloponese 2009]
- peptidylprolyl cis,trans-isomerase; Pisum sativum [Breiman 1992]
- Peptidylprolyl cis-trans isomerase; Plasmodium vivax [Alag 2013]
- peptidylprolyl cis/trans isomerase; Enterococcus faecalis [Reffuveille 2012]
- peptidylprolyl isomerase; Bombyx mori, Homo sapiens [Xia 2009, Liu 2010, Duncan 2011]
- Pin1; Homo sapiens, Mus musculus, Rattus norvegicus, Arabidopsis thaliana, Drosophila melanogaster [Zhang 2002, Uchida 2003, Lavoie 2001, Fan 2009, van der Horst 2009, Kuboki 2009, Liu 2010, Rudrabhatla 2009, Peloponese 2009, Wang 2010, Shen 2009, Liao 2009, Misumi 2010, Nakatsu 2011, St-Denis 2011, Duncan 2011, Lim 2011, Mercedes-Camacho 2013, Kang 2015, Shimizu 2016, Shimizu 2017, Han 2016]
- Pin1 (i.e. protein interacting with NIMA); Homo sapiens, Rattus norvegicus [Rudrabhatla 2010]
- PIN1-type parvulin 1; Arabidopsis thaliana [Wang 2010]
- PIN1At; Arabidopsis thaliana [Landrieu 2002]
- PinA; Dictyostelium discoideum [Haokip 2017]
- Plp; Rickettsia prowazekii [Emelyanov 2004]
- PP2A phosphatase activator; Oryctolagus cuniculus [Jordens 2005]
- PpiA; Mycobacterium tuberculosis [Henriksson 2004]
- PpiA (peptidyl-prolyl isomerase domain); Homo sapiens [Davis 2010]
- PPIase; Mus musculus, Pisum sativum, Bombyx mori, Homo sapiens, Rattus norvegicus, Bordetella pertussis, Xenopus laevis, Arabidopsis thaliana, Trypanosoma cruzi, Escherichia coli, Bacillus subtilis, Methanothermococcus thermolithotrophicus, Halobacterium salinarum, Enterococcus faecalis, Gossypium hirsutum [Uchida 2003, Breiman 1992, Xia 2009, Rudrabhatla 2010, Hanoulle 2009, Liu 2010, Clantin 2010, Fujiyama-Nakamura 2009, Shim 2009, Ingelsson 2009, Erben 2010, Helbig 2011, St-Denis 2011, Duncan 2011, Lim 2011, Hyyrylaeinen 2010, Davis 2010, Jana 2012, Murayama 2000, Iida 2000, Reffuveille 2012, Wang 2014]
- PpiB; Legionella pneumophila, Bombyx mori, Staphylococcus aureus [Soederberg 2008, Xia 2009, Wiemels 2017]
- PpiB (peptidyl-prolyl isomerase domain); Homo sapiens [Davis 2010]
- PPIC (peptidyl-prolyl isomerase domain); Homo sapiens [Davis 2010]
- PpiD; Escherichia coli [Justice 2005]
- PpiD (peptidyl-prolyl isomerase domain); Homo sapiens [Davis 2010]
- PPIE (peptidyl-prolyl isomerase domain); Homo sapiens [Davis 2010]
- PPIF (peptidyl-prolyl isomerase domain); Homo sapiens [Davis 2010]
- PPIG (peptidyl-prolyl isomerase domain); Homo sapiens [Davis 2010]
- PPIH (peptidyl-prolyl isomerase domain); Homo sapiens [Davis 2010]
- PPIL1; Homo sapiens [Obama 2006]
- PPWD1; Homo sapiens [Davis 2008]
- prolyl cis-trans isomerase; Escherichia coli [Helbig 2011]
- prolyl-peptidyl isomerase; Homo sapiens [Liu 2009]
- protein phosphatase 2A phosphatase activator; Homo sapiens [Jordens 2005]
- PrsA; Bacillus subtilis, Staphylococcus aureus [Hyyrylaeinen 2010, Wiemels 2017]
- Ptf1/Ess1; Saccharomyces cerevisiae [Hennig 1998]
- PtpA; Homo sapiens, Oryctolagus cuniculus [Jordens 2005]
- PvFKBP35; Plasmodium vivax [Alag 2013]
- ROF2; Arabidopsis thaliana [Bissoli 2012]
- Rotamase; Arabidopsis thaliana, Zea mays [Lippuner 1994, Hueros 1998]
- SAUSA300_0857; Staphylococcus aureus [Wiemels 2017]
- SDCCAG-10; Homo sapiens [Davis 2010]
- SDCCAG-10 (peptidyl-prolyl isomerase domain); Homo sapiens [Davis 2010]
- sFkpA; Escherichia coli [Hu 2006]
- SlrA; Streptococcus pneumoniae [Hermans 2006]
- SLyD; Escherichia coli, Thermus thermophilus [Chuprov-Netochin 2011, Quistgaard 2016]
- spliceosome-associated protein CWC27 homolog; Homo sapiens [Ulrich 2014]
- SurA; Escherichia coli, Salmonella enterica subsp. enterica serovar Typhimurium [Justice 2005, Kenyon 2010]
- TcFKBP18; Thermococcus sp. [Ideno 2001]
- TF; Escherichia coli [Kramer 2004]
- TLP20; Spinacia oleracea [Edvardsson 2003]
- trigger factor; Bacillus subtilis, Mycoplasma genitalium, Escherichia coli [Goethel 1998, Bang 2000, Kramer 2004, Scholz 1998]
- TTHA0346; Thermus thermophilus [Quistgaard 2016]
- Ypa; Saccharomyces cerevisiae [Jordens 2005]

References:
[Furutani 1998] Furutani, M.; Iida, T.; Yamano, S.; Kamino, K.; Maruyama, T. Biochemical and genetic characterization of an FK506-sensitive peptidyl prolyl cis-trans isomerase from a thermophilic archaeon, Methanococcus thermolithotrophicus (1998), J. Bacteriol., 180, 388-394.
[Schmidt 1996] Schmidt, B.; Tradler, T.; Rahfeld, J.U.; Ludwig, B.; Jain, B.; Mann, K.; Rucknagel, K.P.; Janowski, B.; Schierhorn, A.; Kullertz, G.; Hacker, J.M.; Fischer, G. A cyclophilin-like peptidyl-prolyl cis/trans isomerase from Legionella pneumophila - characterization, molecular cloning and overexpression (1996), Mol. Microbiol., 21, 1147-1160.
[Ideno 2001] Ideno, A.; Yoshida, T.; Iida, T.; Furutani, M.; Maruyama, T. FK506-binding protein of the hyperthermophilic archaeum, Thermococcus sp. KS-1, a cold-shock-inducible peptidyl-prolyl cis-trans isomerase with activities to trap and refold denatured proteins (2001), Biochem. J., 357, 465-471.
[Goethel 1998] Goethel, S.F.; Scholz, C.; Schmid, F.X.; Marahiel, M.A. Cyclophilin and trigger factor from Bacillus subtilis catalyze in vitro protein folding and are necessary for viability under starvation conditions (1998), Biochemistry, 37, 13392-13399.
[Hennig 1998] Hennig, L.; Christner, C.; Kipping, M.; Schelbert, B.; Rucknagel, K.P.; Grabley, S.; Kullertz, G.; Fischer, G. Selective inactivation of parvulin-like peptidyl-prolyl cis/trans isomerases by juglone (1998), Biochemistry, 37, 5953-5960.
[Zhang 2002] Zhang, Y.; Fuessel, S.; Reimer, U.; Schutkowski, M.; Fischer, G. Substrate-based design of reversible Pin1 inhibitors (2002), Biochemistry, 41, 11868-11877.
[Uchida 2003] Uchida, T.; Takamiya, M.; Takahashi, M.; Miyashita, H.; Ikeda, H.; Terada, T.; Matsuo, Y.; Shirouzu, M.; Yokoyama, S.; Fujimori, F.; Hunter, T. Pin1 and Par14 peptidyl prolyl isomerase inhibitors block cell proliferation (2003), Chem. Biol., 10, 15-24.
[Bang 2000] Bang, H.; Pecht, A.; Raddatz, G.; Scior, T.; Solbach, W.; Brune, K.; Pahl, A. Prolyl isomerases in a minimal cell. Catalysis of protein folding by trigger factor from Mycoplasma genitalium (2000), Eur. J. Biochem., 267, 3270-3280.
[Edvardsson 2003] Edvardsson, A.; Eshaghi, S.; Vener, A.V.; Andersson, B. The major peptidyl-prolyl isomerase activity in thylakoid lumen of plant chloroplasts belongs to a novel cyclophilin TLP20 (2003), FEBS Lett., 542, 137-141.
[Breiman 1992] Breiman, A.; Fawcett, T.W.; Ghirardi, M.L.; Mattoo, A.K. Plant organelles contain distinct peptidylprolyl cis,trans-isomerases (1992), J. Biol. Chem., 267, 21293-21296.
[Lippuner 1994] Lippuner, V.; Chou, I.T.; Scott, S.V.; Ettinger, W.F.; Theg, S.M.; Gasser, C.S. Cloning and characterization of chloroplast and cytosolic forms of cyclophilin from Arabidopsis thaliana (1994), J. Biol. Chem., 269, 7863-7868.
[Ma 2002] Ma, D.; Nelson, L.S.; LeCoz, K.; Poole, C.; Carlow, C.K.S. A novel cyclophilin from parasitic and free-living nematodes with a unique substrate- and drug-binding domain (2002), J. Biol. Chem., 277, 14925-14932.
[Bayer 2003] Bayer, E.; Goettsch, S.; Mueller, J.W.; Griewel, B.; Guiberman, E.; Mayr, L.M.; Bayer, P. Structural analysis of the mitotic regulator hPin1 in solution. insights into domain architecture and substrate binding (2003), J. Biol. Chem., 278, 26183-26193.
[Kramer 2004] Kramer, G.; Patzelt, H.; Rauch, T.; Kurz, T.A.; Vorderwulbecke, S.; Bukau, B.; Deuerling, E. Trigger factor's peptidyl-prolyl cis/trans isomerase activity is not essential for the folding of cytosolic proteins in Escherichia coli (2004), J. Biol. Chem., 279, 14165-14179.
[Scholz 1998] Scholz, C.; Mucke, M.; Rape, M.; Pecht, A.; Pahl, A.; Bang, H.; Schmid, F.X. Recognition of protein substrates by the prolyl isomerase trigger factor is independent of proline residues (1998), J. Mol. Biol., 277, 723-732.
[Terada 2001] Terada, T.; Shirouzu, M.; Fukumori, Y.; Fujimori, F.; Ito, Y.; Kigawa, T.; Yokoyama, S.; Uchida, T. Solution structure of the human parvulin-like peptidyl prolyl cis/trans isomerase, hPar14 (2001), J. Mol. Biol., 305, 917-926.
[Pirkl 2001] Pirkl, F.; Buchner, J. Functional analysis of the Hsp90-associated human peptidyl prolyl cis/trans isomerases FKBP51, FKBP52 and Cyp40 (2001), J. Mol. Biol., 308, 795-806.
[Lavoie 2001] Lavoie, S.B.; Albert, A.L.; Handa, H.; Vincent, M.; Bensaude, O. The peptidyl-prolyl isomerase Pin1 interacts with hSpt5 phosphorylated by Cdk9 (2001), J. Mol. Biol., 312, 675-685.
[Landrieu 2002] Landrieu, I.; Wieruszeski, J.M.; Wintjens, R.; Inz, D.; Lippens, G. Solution structure of the single-domain prolyl cis/trans isomerase PIN1At from Arabidopsis thaliana (2002), J. Mol. Biol., 320, 321-332.
[Suzuki 2003] Suzuki, R.; Nagata, K.; Yumoto, F.; Kawakami, M.; Nemoto, N.; Furutani, M.; Adachi, K.; Maruyama, T.; Tanokura, M. Three-dimensional solution structure of an archaeal FKBP with a dual function of peptidyl prolyl cis-trans isomerase and chaperone-like activities (2003), J. Mol. Biol., 328, 1149-1160.
[Reimer 2003] Reimer, T.; Weiwad, M.; Schierhorn, A.; Ruecknagel, P.K.; Rahfeld, J.U.; Bayer, P.; Fischer, G. Phosphorylation of the N-terminal domain regulates subcellular localization and DNA binding properties of the peptidyl-prolyl cis/trans isomerase hPar14 (2003), J. Mol. Biol., 330, 955-966.
[Saul 2004] Saul, F.A.; Arie, J.P.; Vulliez-le Normand, B.; Kahn, R.; Betton, J.M.; Bentley, G.A. Structural and functional studies of FkpA from Escherichia coli, a cis/trans peptidyl-prolyl isomerase with chaperone activity (2004), J. Mol. Biol., 335, 595-608.
[Luan 1994] Luan, S.; lane, W.S.; Schreiber, S.L. pCyP B: A chloroplast-localized, heat shock-responsive cyclophilin from fava bean (1994), Plant Cell, 6, 885-892.
[Kurek 1999] Kurek, I.; Aviezer, K.; Erel, N.; Herman, E.; Breiman, A. The wheat peptidyl prolyl cis-trans-isomerase FKBP77 is heat induced and developmentally regulated (1999), Plant Physiol., 119, 693-704.
[Hueros 1998] Hueros, G.; Rahfeld, J.; Salamini, F.; Thompson, R. A maize FK506-sensitive immunophilin, mzFKBP-66, is a peptidylproline cis-trans-isomerase that interacts with calmodulin and a 36-kDa cytoplasmic protein (1998), Planta, 205, 121-131.
[Ou 2001] Ou, W.B.; Luo, W.; Park, Y.D.; Zhou, H.M. Chaperone-like activity of peptidyl-prolyl cis-trans isomerase during creatine kinase refolding (2001), Protein Sci., 10, 2346-2353.
[Wang 2005] Wang, T.; Yun, C.H.; Gu, S.Y.; Chang, W.R.; Liang, D.C. 1.88 A crystal structure of the C domain of hCyP33: a novel domain of peptidyl-prolyl cis-trans isomerase (2005), Biochem. Biophys. Res. Commun., 333, 845-849.
[Henriksson 2004] Henriksson, L.M.; Johansson, P.; Unge, T.; Mowbray, S.L. X-ray structure of peptidyl-prolyl cis-trans isomerase A from Mycobacterium tuberculosis (2004), Eur. J. Biochem., 271, 4107-4113.
[Emelyanov 2004] Emelyanov, V.V.; Loukianov, E.V. A 29.5 kDa heat-modifiable major outer membrane protein of Rickettsia prowazekii, putative virulence factor, is a peptidyl-prolyl cis/trans isomerase (2004), IUBMB Life, 56, 215-219.
[Justice 2005] Justice, S.S.; Hunstad, D.A.; Harper, J.R.; Duguay, A.R.; Pinkner, J.S.; Bann, J.; Frieden, C.; Silhavy, T.J.; Hultgren, S.J. Periplasmic peptidyl prolyl cis-trans isomerases are not essential for viability, but SurA is required for pilus biogenesis in Escherichia coli (2005), J. Bacteriol., 187, 7680-7686.
[Jordens 2005] Jordens, J.; Janssens, V.; Longin, S.; Stevens, I.; Martens, E.; Bultynck, G.; Engelborghs, Y.; Lescrinier, E.; Waelkens, E.; Goris, J.; Van Hoof, C. The PP2A phosphatase activator (PTPA) is a novel peptidyl-prolyl cis/trans isomerase (2005), J. Biol. Chem., 281, 6349-6357.
[Hermans 2006] Hermans, P.W.; Adrian, P.V.; Albert, C.; Estevao, S.; Hoogenboezem, T.; Luijendijk, I.H.; Kamphausen, T.; Hammerschmidt, S. The Streptococcal lipoprotein rotamase A (SlrA) is a functional peptidyl-prolyl isomerase involved in pneumococcal colonization (2006), J. Biol. Chem., 281, 968-976.
[Monaghan 2005] Monaghan, P.; Bell, A. A Plasmodium falciparum FK506-binding protein (FKBP) with peptidyl-prolyl cis-trans isomerase and chaperone activities (2005), Mol. Biochem. Parasitol., 139, 185-195.
[Leuzzi 2005] Leuzzi, R.; Serino, L.; Scarselli, M.; Savino, S.; Fontana, M.R.; Monaci, E.; Taddei, A.; Fischer, G.; Rappuoli, R.; Pizza, M. Ng-MIP, a surface-exposed lipoprotein of Neisseria gonorrhoeae, has a peptidyl-prolyl cis/trans isomerase (PPIase) activity and is involved in persistence in macrophages (2005), Mol. Microbiol., 58, 669-681.
[Valle 2005] Valle, C.; Troiani, A.R.; Lazzaretti, P.; Bouvier, J.; Cioli, D.; Klinkert, M.Q. Molecular and biochemical characterization of a protein cyclophilin from the nematode Haemonchus contortus(P) (2005), Parasitol. Res., 96, 199-205.
[Kuehlewein 2004] Kuehlewein, A.; Voll, G.; Alvarez, B.H.; Kessler, H.; Fischer, G.; Rahfeld, J.U.; Gemmecker, G. Solution structure of Escherichia coli Par10: The prototypic member of the Parvulin family of peptidyl-prolyl cis/trans isomerases (2004), Protein Sci., 13, 2378-2387.
[Hu 2006] Hu, K.; Galius, V.; Pervushin, K. Structural plasticity of peptidyl-prolyl isomerase sFkpA is a key to its chaperone function as revealed by solution NMR (2006), Biochemistry, 45, 11983-11991.
[Obama 2006] Obama, K.; Kato, T.; Hasegawa, S.; Satoh, S.; Nakamura, Y.; Furukawa, Y. Overexpression of peptidyl-prolyl isomerase-like 1 is associated with the growth of colon cancer cells (2006), Clin. Cancer Res., 12, 70-76.
[Debroy 2006] Debroy, S.; Aragon, V.; Kurtz, S.; Cianciotto, N.P. Legionella pneumophila Mip, a surface-exposed peptidylproline cis-trans-isomerase, promotes the presence of phospholipase C-like activity in culture supernatants (2006), Infect. Immun., 74, 5152-5160.
[Xu 2006] Xu, C.; Zhang, J.; Huang, X.; Sun, J.; Xu, Y.; Tang, Y.; Wu, J.; Shi, Y.; Huang, Q.; Zhang, Q. Solution structure of human peptidyl prolyl isomerase-like protein 1 and insights into its interaction with SKIP (2006), J. Biol. Chem., 281, 15900-15908.
[Barth 2007] Barth, S.; Nesper, J.; Hasgall, P.A.; Wirthner, R.; Nytko, K.J.; Edlich, F.; Katschinski, D.M.; Stiehl, D.P.; Wenger, R.H.; Camenisch, G. The peptidyl prolyl cis/trans isomerase FKBP38 determines hypoxia-inducible transcription factor prolyl-4-hydroxylase PHD2 protein stability (2007), Mol. Cell. Biol., 27, 3758-3768.
[Soederberg 2008] Soederberg, M.A.; Cianciotto, N.P. A Legionella pneumophila peptidyl-prolyl cis-trans isomerase present in culture supernatants is necessary for optimal growth at low temperatures (2008), Appl. Environ. Microbiol., 74, 1634-1638.
[Davis 2008] Davis, T.L.; Walker, J.R.; Ouyang, H.; MacKenzie, F.; Butler-Cole, C.; Newman, E.M.; Eisenmesser, E.Z.; Dhe-Paganon, S. The crystal structure of human WD40 repeat-containing peptidylprolyl isomerase (PPWD1) (2008), FEBS J., 275, 2283-2295.
[Hodak 2008] Hodak, H.; Wohlkoenig, A.; Smet-Nocca, C.; Drobecq, H.; Wieruszeski, J.M.; Senechal, M.; Landrieu, I.; Locht, C.; Jamin, M.; Jacob-Dubuisson, F. The peptidyl-prolyl isomerase and chaperone Par27 of Bordetella pertussis as the prototype for a new group of parvulins (2008), J. Mol. Biol., 376, 414-426.
[Thai 2008] Thai, V.; Renesto, P.; Fowler, C.A.; Brown, D.J.; Davis, T.; Gu, W.; Pollock, D.D.; Kern, D.; Raoult, D.; Eisenmesser, E.Z. Structural, biochemical, and in vivo characterization of the first virally encoded cyclophilin from the Mimivirus (2008), J. Mol. Biol., 378, 71-86.
[Xia 2009] Xia, H.; Lv, H.; Chen, K.; Yao, Q.; Lv, P.; Li, J.; Chen, H.; Wang, L. Cloning and characterization of peptidylprolyl isomerase B in the silkworm, Bombyx mori (2009), Afr. J. Biotechnol., 8, 7116-7124.
[Kenyon 2010] Kenyon, W.J.; Humphreys, S.; Roberts, M.; Spector, M.P. Periplasmic peptidyl-prolyl isomerases SurA and FkpA play an important role in the starvation-stress response (SSR) of Salmonella enterica serovar Typhimurium (2010), Antonie van Leeuwenhoek, 98, 51-63.
[Rathbun 2009] Rathbun, K.; Hall, J.; Thompson, S. Cj0596 is a periplasmic peptidyl prolyl cis-trans isomerase involved in Campylobacter jejuni motility, invasion, and colonization (2009), BMC Microbiol., 9, 160.
[Fan 2009] Fan, G.; Fan, Y.; Gupta, N.; Matsuura, I.; Liu, F.; Zhou, X.Z.; Lu, K.P.; Gelinas, C. Peptidyl-prolyl isomerase Pin1 markedly enhances the oncogenic activity of the rel proteins in the nuclear factor-kappaB family (2009), Cancer Res., 69, 4589-4597.
[van der Horst 2009] van der Horst, A.; Khanna, K.K. The peptidyl-prolyl isomerase Pin1 regulates cytokinesis through Cep55 (2009), Cancer Res., 69, 6651-6659.
[Rudrabhatla 2010] Rudrabhatla, P.; Pant, H.C. Phosphorylation-specific peptidyl-prolyl isomerization of neuronal cytoskeletal proteins by Pin1: implications for therapeutics in neurodegeneration (2010), J. Alzheimers Dis., 19, 389-403.
[Hanoulle 2009] Hanoulle, X.; Badillo, A.; Wieruszeski, J.M.; Verdegem, D.; Landrieu, I.; Bartenschlager, R.; Penin, F.; Lippens, G. Hepatitis C virus NS5A protein is a substrate for the peptidyl-prolyl cis/trans isomerase activity of cyclophilins A and B (2009), J. Biol. Chem., 284, 13589-13601.
[Kuboki 2009] Kuboki, S.; Sakai, N.; Clarke, C.; Schuster, R.; Blanchard, J.; Edwards, M.J.; Lentsch, A.B. The peptidyl-prolyl isomerase, Pin1, facilitates NF-kappaB binding in hepatocytes and protects against hepatic ischemia/reperfusion injury (2009), J. Hepatol., 51, 296-306.
[Liu 2010] Liu, T.; Liu, Y.; Kao, H.Y.; Pei, D. Membrane permeable cyclic peptidyl inhibitors against human peptidylprolyl isomerase Pin1 (2010), J. Med. Chem., 53, 2494-2501.
[Rudrabhatla 2009] Rudrabhatla, P.; Albers, W.; Pant, H.C. Peptidyl-prolyl isomerase 1 regulates protein phosphatase 2A-mediated topographic phosphorylation of neurofilament proteins (2009), J. Neurosci., 29, 14869-14880.
[Clantin 2010] Clantin, B.; Leyrat, C.; Wohlkoenig, A.; Hodak, H.; Ribeiro, E.d.e..A.; Martinez, N.; Baud, C.; Smet-Nocca, C.; Villeret, V.; Jacob-Dubuisson, F.; Jamin, M. Structure and plasticity of the peptidyl-prolyl isomerase Par27 of Bordetella pertussis revealed by X-ray diffraction and small-angle X-ray scattering (2010), J. Struct. Biol., 169, 253-265.
[Peloponese 2009] Peloponese, J.M.; Yasunaga, J.; Kinjo, T.; Watashi, K.; Jeang, K.T. Peptidylproline cis-trans-isomerase Pin1 interacts with human T-cell leukemia virus type 1 tax and modulates its activation of NF-kappaB (2009), J. Virol., 83, 3238-3248.
[Liu 2009] Liu, Z.; Yang, F.; Robotham, J.M.; Tang, H. Critical role of cyclophilin A and its prolyl-peptidyl isomerase activity in the structure and function of the hepatitis C virus replication complex (2009), J. Virol., 83, 6554-6565.
[Fujiyama-Nakamura 2009] Fujiyama-Nakamura, S.; Yoshikawa, H.; Homma, K.; Hayano, T.; Tsujimura-Takahashi, T.; Izumikawa, K.; Ishikawa, H.; Miyazawa, N.; Yanagida, M.; Miura, Y.; Shinkawa, T.; Yamauchi, Y.; Isobe, T.; Takahashi, N. Parvulin (Par14), a peptidyl-prolyl cis-trans isomerase, is a novel rRNA processing factor that evolved in the metazoan lineage (2009), Mol. Cell. Proteomics, 8, 1552-1565.
[Wang 2010] Wang, Y.; Liu, C.; Yang, D.; Yu, H.; Liou, Y.C. Pin1At encoding a peptidyl-prolyl cis/trans isomerase regulates flowering time in Arabidopsis (2010), Mol. Cell, 37, 112-122.
[Shen 2009] Shen, Z.J.; Esnault, S.; Schinzel, A.; Borner, C.; Malter, J.S. The peptidyl-prolyl isomerase Pin1 facilitates cytokine-induced survival of eosinophils by suppressing Bax activation (2009), Nat. Immunol., 10, 257-265.
[Shim 2009] Shim, S.; Yuan, J.P.; Kim, J.Y.; Zeng, W.; Huang, G.; Milshteyn, A.; Kern, D.; Muallem, S.; Ming, G.L.; Worley, P.F. Peptidyl-prolyl isomerase FKBP52 controls chemotropic guidance of neuronal growth cones via regulation of TRPC1 channel opening (2009), Neuron, 64, 471-483.
[Liao 2009] Liao, Y.; Wei, Y.; Zhou, X.; Yang, J.Y.; Dai, C.; Chen, Y.J.; Agarwal, N.K.; Sarbassov, D.; Shi, D.; Yu, D.; Hung, M.C. Peptidyl-prolyl cis/trans isomerase Pin1 is critical for the regulation of PKB/Akt stability and activation phosphorylation (2009), Oncogene, 28, 2436-2445.
[Ingelsson 2009] Ingelsson, B.; Shapiguzov, A.; Kieselbach, T.; Vener, A.V. Peptidyl-prolyl isomerase activity in chloroplast thylakoid lumen is a dispensable function of immunophilins in Arabidopsis thaliana (2009), Plant Cell Physiol., 50, 1801-1814.
[Erben 2010] Erben, E.D.; Valguarnera, E.; Nardelli, S.; Chung, J.; Daum, S.; Potenza, M.; Schenkman, S.; Tellez-Inon, M.T. Identification of an atypical peptidyl-prolyl cis/trans isomerase from trypanosomatids (2010), Biochim. Biophys. Acta, 1803, 1028-1037.
[Terukina 2011] Terukina, G.; Yoshida, Y.; Takahashi, N. Peptidyl-prolyl cis-trans isomerase xFKBP1B induces ectopic secondary axis and is involved in eye formation during Xenopus embryogenesis (2011), Dev. Growth Differ., 53, 55-68.
[Misumi 2010] Misumi, S.; Inoue, M.; Dochi, T.; Kishimoto, N.; Hasegawa, N.; Takamune, N.; Shoji, S. Uncoating of human immunodeficiency virus type 1 requires prolyl isomerase Pin1 (2010), J. Biol. Chem., 285, 25185-25195.
[Nakatsu 2011] Nakatsu, Y.; Sakoda, H.; Kushiyama, A.; Zhang, J.; Ono, H.; Fujishiro, M.; Kikuchi, T.; Fukushima, T.; Yoneda, M.; Ohno, H.; Horike, N.; Kanna, M.; Tsuchiya, Y.; Kamata, H.; Nishimura, F.; Isobe, T.; Ogihara, T.; Katagiri, H.; Oka, Y.; Takahashi, S.; Kurihara, H.; Uchida, T.; Asano, T. Peptidyl-prolyl cis/trans isomerase NIMA-interacting 1 associates with insulin receptor substrate-1 and enhances insulin actions and adipogenesis (2011), J. Biol. Chem., 286, 20812-20822.
[Helbig 2011] Helbig, S.; Patzer, S.I.; Schiene-Fischer, C.; Zeth, K.; Braun, V. Activation of colicin M by the FkpA prolyl cis-trans isomerase/chaperone (2011), J. Biol. Chem., 286, 6280-6290.
[St-Denis 2011] St-Denis, N.A.; Bailey, M.L.; Parker, E.L.; Vilk, G.; Litchfield, D.W. Localization of phosphorylated CK2alpha to the mitotic spindle requires the peptidyl-prolyl isomerase Pin1 (2011), J. Cell Sci., 124, 2341-2348.
[Duncan 2011] Duncan, K.E.; Dempsey, B.R.; Killip, L.E.; Adams, J.; Bailey, M.L.; Lajoie, G.A.; Litchfield, D.W.; Brandl, C.J.; Shaw, G.S.; Shilton, B.H. Discovery and characterization of a nonphosphorylated cyclic peptide inhibitor of the peptidylprolyl isomerase, Pin1 (2011), J. Med. Chem., 54, 3854-3865.
[Lim 2011] Lim, Y.S.; Tran, H.T.; Park, S.J.; Yim, S.A.; Hwang, S.B. Peptidyl-prolyl isomerase Pin1 is a cellular factor required for hepatitis C virus propagation (2011), J. Virol., 85, 8777-8888.
[Hyyrylaeinen 2010] Hyyrylaeinen, H.L.; Marciniak, B.C.; Dahncke, K.; Pietiaeinen, M.; Courtin, P.; Vitikainen, M.; Seppala, R.; Otto, A.; Becher, D.; Chapot-Chartier, M.P.; Kuipers, O.P.; Kontinen, V.P. Penicillin-binding protein folding is dependent on the PrsA peptidyl-prolyl cis-trans isomerase in Bacillus subtilis (2010), Mol. Microbiol., 77, 108-127.
[Davis 2010] Davis, T.L.; Walker, J.R.; Campagna-Slater, V.; Finerty, P.J.; Paramanathan, R.; Bernstein, G.; MacKenzie, F.; Tempel, W.; Ouyang, H.; Lee, W.H.; Eisenmesser, E.Z.; Dhe-Paganon, S. Structural and biochemical characterization of the human cyclophilin family of peptidyl-prolyl isomerases (2010), PLoS Biol., 8, e1000439.
[Chuprov-Netochin 2011] Chuprov-Netochin, R.; Amarantov, S.; Shneider, M.; Sykilinda, N.; Filchikov, M.; Ivanova, M.; Mesyanzhinov, V.; Miroshnikov, K. Peptidyl-prolyl isomerase SLyD controls the recombinant folding of bacteriophage T4 long tail fiber fragments (2011), Russ. J. Biopharm., 3, 30-36.
[Jana 2012] Jana, B.; Sau, S. The helix located between the two domains of a mip-like peptidyl-prolyl cis-trans isomerase is crucial for its structure, stability, and protein folding ability (2012), Biochemistry, 51, 7930-7939.
[Mercedes-Camacho 2013] Mercedes-Camacho, A.Y.; Mullins, A.B.; Mason, M.D.; Xu, G.G.; Mahoney, B.J.; Wang, X.; Peng, J.W.; Etzkorn, F.A. Kinetic isotope effects support the twisted amide mechanism of Pin1 peptidyl-prolyl isomerase (2013), Biochemistry, 52, 7707-7713.
[Hediger 2012] Hediger, T.; Frank, W.; Schumann, M.; Fischer, G.; Braun, M. Aryl hetaryl ketones and thioketones as efficient inhibitors of peptidyl-prolyl cis-trans isomerases (2012), Chem. Biodivers., 9, 2618-2634.
[Murayama 2000] Murayama, K.; Shindo, N.; Suzuki, R.; Kawakami, M.; Mineki, R.; Taka, H.; Kazuno, S.; Nagata, K.; Maruyama, T.; Tanokura, M. Characterization of native and recombinant peptidyl prolyl cis-trans isomerases derived from Methanococcus thermolithotrophicus based on cDNA sequence. (2000), Electrophoresis, 21, 1733-1739.
[Alag 2013] Alag, R.; Balakrishna, A.M.; Rajan, S.; Qureshi, I.A.; Shin, J.; Lescar, J.; Grueber, G.; Yoon, H.S. Structural insights into substrate binding by PvFKBP35, a peptidylprolyl cis-trans isomerase from the human malarial parasite Plasmodium vivax (2013), Eukaryot. Cell, 12, 627-634.
[Iida 2000] Iida, T.; Iwabuchi, T.; Ideno, A.; Suzuki, S.; Maruyama, T. FK506-binding protein-type peptidyl-prolyl cis-trans isomerase from a halophilic archaeum, Halobacterium cutirubrum (2000), Gene, 256, 319-326.
[Reffuveille 2012] Reffuveille, F.; Connil, N.; Sanguinetti, M.; Posteraro, B.; Chevalier, S.; Auffray, Y.; Rince, A. Involvement of peptidylprolyl cis/trans isomerases in Enterococcus faecalis virulence (2012), Infect. Immun., 80, 1728-1735.
[Monneau 2013] Monneau, Y.R.; Soufari, H.; Nelson, C.J.; Mackereth, C.D. Structure and activity of the peptidyl-prolyl isomerase domain from the histone chaperone Fpr4 toward histone H3 proline isomerization (2013), J. Biol. Chem., 288, 25826-25837.
[Bissoli 2012] Bissoli, G.; Ninoles, R.; Fresquet, S.; Palombieri, S.; Bueso, E.; Rubio, L.; Garcia-Sanchez, M.J.; Fernandez, J.A.; Mulet, J.M.; Serrano, R. Peptidyl-prolyl cis-trans isomerase ROF2 modulates intracellular pH homeostasis in Arabidopsis (2012), Plant J., 70, 704-716.
[Wang 2014] Wang, P.; Li, X.Z.; Cui, H.R.; Feng, Y.G.; Wang, X.Y. Identification and functional analysis of a novel parvulin-type peptidyl-prolyl isomerase from Gossypium hirsutum (2014), Plant Physiol. Biochem., 76, 58-66.
[Ikura 2013] Ikura, T.; Ito, N. Peptidyl-prolyl isomerase activity of FK506 binding protein 12 prevents tau peptide from aggregating (2013), Protein Eng. Des. Sel., 26, 539-546.
[Boudko 2014] Boudko, S.P.; Ishikawa, Y.; Nix, J.; Chapman, M.S.; Baechinger, H.P. Structure of human peptidyl-prolyl cis-trans isomerase FKBP22 containing two EF-hand motifs (2014), Protein Sci., 23, 67-75.
[Chen 2017] Chen, Y.; Terajima, M.; Banerjee, P.; Guo, H.; Liu, X.; Yu, J.; Yamauchi, M.; Kurie, J.M. FKBP65-dependent peptidyl-prolyl isomerase activity potentiates the lysyl hydroxylase 2-driven collagen cross-link switch (2017), Sci. Rep., 7, 46021 .
[Ulrich 2014] Ulrich, A.; Wahl, M.C. Structure and evolution of the spliceosomal peptidyl-prolyl cis-trans isomerase Cwc27 (2014), Acta Crystallogr. Sect. D, 70, 3110-3123 .
[Kallscheuer 2015] Kallscheuer, N.; Bott, M.; van Ooyen, J.; Polen, T. Single-domain peptidyl-prolyl cis/trans psomerase FkpA from Corynebacterium glutamicum improves the biomass yield at increased growth temperatures (2015), Appl. Environ. Microbiol., 81, 7839-7850 .
[Kang 2015] Kang, S.W.; Lee, E.; Cho, E.; Seo, J.H.; Ko, H.W.; Kim, E.Y. Drosophila peptidyl-prolyl isomerase Pin1 modulates circadian rhythms via regulating levels of PERIOD (2015), Biochem. Biophys. Res. Commun., 463, 235-240 .
[Shimizu 2016] Shimizu, T.; Bamba, Y.; Kawabe, Y.; Fukuda, T.; Fujimori, F.; Takahashi, K.; Uchida, C.; Uchida, T. Prolyl isomerase Pin1 regulates doxorubicin-inducible P-glycoprotein level by reducing Foxo3 stability (2016), Biochem. Biophys. Res. Commun., 471, 328-333 .
[Haokip 2017] Haokip, N.; Naorem, A. Functional characterisation of parvulin-type peptidyl prolyl cis-trans isomerase, PinA in Dictyostelium discoideum (2017), Biochem. Biophys. Res. Commun., 482, 208-214 .
[Shimizu 2017] Shimizu, T.; Uchida, C.; Shimizu, R.; Motohashi, H.; Uchida, T. Prolyl isomerase Pin1 promotes proplatelet formation of megakaryocytes via tau (2017), Biochem. Biophys. Res. Commun., 493, 946-951 .
[Polley 2015] Polley, S.; Chakravarty, D.; Chakrabarti, G.; Chattopadhyaya, R.; Sau, S. Proline substitutions in a Mip-like peptidyl-prolyl cis-trans isomerase severely affect its structure, stability, shape and activity (2015), Biochim. Open, 1, 28-39 .
[Quistgaard 2016] Quistgaard, E.; Weininger, U.; Ural-Blimke, Y.; Modig, K.; Nordlund, P.; Akke, M.; Loew, C. Molecular insights into substrate recognition and catalytic mechanism of the chaperone and FKBP peptidyl-prolyl isomerase SlyD (2016), BMC Biol., 14, 82 .
[Jiang 2018] Jiang, Q.; Li, X.R.; Wang, C.K.; Cheng, J.; Tan, C.; Cui, T.T.; Lu, N.N.; James, T.D.; Han, F.; Li, X. A fluorescent peptidyl substrate for visualizing peptidyl-prolyl cis/trans isomerase activity in live cells (2018), Chem. Commun. (Camb.), 54, 1857-1860 .
[Polley 2016] Polley, S.; Chakravarty, D.; Chakrabarti, G.; Sau, S. Determining the roles of a conserved tyrosine residue in a Mip-like peptidyl-prolyl cis-trans isomerase (2016), Int. J. Biol. Macromol., 87, 273-280 .
[Subin 2016] Subin, C.; Pradeep, M.; Vijayan, K. FKBP-type peptidyl-prolyl cis-trans isomerase from thermophilic microalga, Scenedesmus sp. molecular characterisation and demonstration of acquired salinity and thermotolerance in E. coli by recombinant expression (2016), J. Appl. Phycol., 28, 3307-3315 .
[Wiemels 2017] Wiemels, R.; Cech, S.; Meyer, N.; Burke, C.; Weiss, A.; Parks, A.; Shaw, L.; Carroll, R. An intracellular peptidyl-prolyl cis/ trans isomerase is required for folding and activity of the Staphylococcus aureus secreted virulence factor nuclease (2017), J. Bacteriol., 199, e00453 .
[Han 2016] Han, H.J.; Kwon, N.; Choi, M.A.; Jung, K.O.; Piao, J.Y.; Ngo, H.K.; Kim, S.J.; Kim, D.H.; Chung, J.K.; Cha, Y.N.; Youn, H.; Choi, B.Y.; Min, S.H.; Surh, Y.J. Peptidyl prolyl isomerase PIN1 directly binds to and stabilizes hypoxia-inducible factor-1alpha (2016), PLoS ONE, 11, e0147038 .
[Kim 2014] Kim, S.H.; Lee, J.M.; Kang, D.S.; Kim, D.G.; Ahn, S.H.; Kong, I.S. Expression, purification and characterization of soluble recombinant peptidyl-prolyl cis/trans isomerase from Vibrio anguillarum (2014), Protein Expr. Purif., 101, 54-60 .
[Jo 2015] Jo, G.A.; Lee, J.M.; No, G.; Kang, D.S.; Kim, S.H.; Ahn, S.H.; Kong, I.S. Isolation and characterization of a 17-kDa FKBP-type peptidyl-prolyl cis/trans isomerase from Vibrio anguillarum (2015), Protein Expr. Purif., 110, 130-137 .